A KEGG ortholog group

[Pathways]
* Virion - Hepatitis viruses (map03272)
* Bile secretion (map04976)
* Hepatitis B (map05161)

[Diseases]
* Familial hypercholanemia (H01935)

[Functional classification]
* KEGG Orthology (KO) > Brite Hierarchies > Protein families: signaling and cellular processes > Transporters
* Transporters > Solute carrier family (SLC) > SLC10: Sodium bile salt cotransporter

This ortholog is solute carrier family 10 (sodium/bile acid cotransporter), member 1.
KEGG ortholog K14341
Symbol: SLC10A1, NTCP

[Genes in model organisms]
* Homo sapiens (human): SLC10A1
* Mus musculus (house mouse): Slc10a1
* Rattus norvegicus (rat): Slc10a1
* Danio rerio (zebrafish): slc10a1

[Cross-references]
* GO: 0008508
* TC: 2.A.28.1.1

[References]
* Geyer J et al. The solute carrier family SLC10: more than a family of bile acid transporters regarding function and phylogenetic relationships. Naunyn Schmiedebergs Arch Pharmacol 372:413-31 (2006) doi:10.1007/s00210-006-0043-8
* Hagenbuch B and Meier PJ. Molecular cloning, chromosomal localization, and functional characterization of a human liver Na+/bile acid cotransporter. J Clin Invest 93:1326-31 (1994) PMID:8132774
